Type: protein
Organism: Homo sapiens

Curated causal relations that act on it:
- TFAP2D (Transcription factor AP-2-delta) increases the expression of [this protein] by transcriptional regulation.
  Evidence (PMID 24462686; Gallus gallus): We use chromatin immunoprecipitation and gel shift assays to demonstrate direct interaction between AP-2 and the [this protein] promoter. We show that [this protein] is induced by AP-2δ overexpression in chick retina. We use chromatin immunoprecipitation and gel shift assays to demonstrate direct interaction between AP-2δ and the [this protein] promoter.

Regulated entity: ST8SIA2
Identifier: Q92186
Protein name: Alpha-2,8-sialyltransferase 8B